Scheme of the sandwich assay for electronic detection of nucleic acids
Disease-Related Detection with Electrochemical Biosensors: A Review. Ying Huang, et al. Sensors (Basel). 2017 Oct;17(10):2375. PMC5676665, F11

Scheme of the sandwich assay for electronic detection of nucleic acids. The gold electrode was coated with a SAM including (1) DNA-alkanethiols that contain the capture probe sequence; (2) molecular wires, which provide a pathway for electron transfer between the Fc and the gold in response to potential changes at the electrode; and (3) alkanethiols terminated in polyethylene glycol insulator, which serve as insulators to block access of redox species in solution to the electrode, including free signaling probes. A target nucleic acid is shown annealed to a capture probe and a Fc-labeled signaling probe []. Copyright Reproduced with permission from American Society for Investigative Pathology and the Association for Molecular Pathology.

Candidate Homo sapiens genes, from OCR of the figure and alias matching: GNG4, GNG7, GNG3, GNG5, WIPF2, GNGT2, GNG10, GNG11, GNGT1, GNG12, GNG13, GNG8, GNG2
